Regulator: MYOCD (myocardin)
Organism: Homo sapiens
Source: CollecTRI2
Regulator class: transcription cofactor
Content: signed links from curated resources and from text mining of abstracts (ExTRI2); counts in brackets are statements of an increase or a decrease

Activated targets (61):
- ABCA1 (ATP binding cassette subfamily A member 1): ExTRI2 (3 up, 0 down); PMID 33035679
- ACTA1 (actin alpha 1, skeletal muscle): ExTRI2 (4 up, 0 down); PMID 17105765, 18655827, 20177148, 30605348
- ACTA2 (actin alpha 2, smooth muscle): ExTRI2, Pavlidis2021 (7 up, 0 down); PMID 20093628, 15016729, 28012646, 24106278, 26129946, 35360022, 31255599, 27861881
- ACTC1 (actin alpha cardiac muscle 1): ExTRI2; PMID 26047103
- ACTG2 (actin gamma 2, smooth muscle): ExTRI2, TRRUST, GOA, SIGNOR, NTNU Curated (12 up, 0 down); PMID 19797053, 24106278, 27871850, 29169155
- ACTN1 (actinin alpha 1): ExTRI2; PMID 35913515
- AEBP1 (AE binding protein 1): ExTRI2 (2 up, 0 down); PMID 16224064, 15231515
- ANO1 (anoctamin 1): ExTRI2 (3 up, 0 down); PMID 26077572
- BCL2 (BCL2 apoptosis regulator): ExTRI2 (4 up, 0 down); PMID 29245928, 25157858
- BMP10 (bone morphogenetic protein 10): ExTRI2, NTNU Curated; PMID 22996691
- CACNA1C (calcium voltage-gated channel subunit alpha1 C): ExTRI2; PMID 24744906
- CALD1 (caldesmon 1): ExTRI2; PMID 17030628
- CAV1 (caveolin 1): ExTRI2; PMID 28542204
- CAV2 (caveolin 2): ExTRI2; PMID 28542204
- CAV3 (caveolin 3): ExTRI2 (2 up, 0 down); PMID 33785600, 28542204
- CDKN1A (cyclin dependent kinase inhibitor 1A): ExTRI2 (2 up, 0 down); PMID 20068148
- CHRM2 (cholinergic receptor muscarinic 2): ExTRI2; PMID 34539433
- CHRM3 (cholinergic receptor muscarinic 3): ExTRI2 (2 up, 0 down); PMID 34539433
- CNN1 (calponin 1): ExTRI2, Pavlidis2021 (4 up, 0 down); PMID 20511232, 26129946, 27861881
- COL1A2 (collagen type I alpha 2 chain): ExTRI2; PMID 31928221
- DES (desmin): ExTRI2; PMID 15231515
- ELN (elastin): ExTRI2; PMID 27311482
- FHL1 (four and a half LIM domains 1): ExTRI2; PMID 21555854
- FOS (Fos proto-oncogene, AP-1 transcription factor subunit): ExTRI2 (2 up, 0 down); PMID 15657056
- GATA4 (GATA binding protein 4): ExTRI2; PMID 24744906
- ITGA8 (integrin subunit alpha 8): ExTRI2, NTNU Curated (3 up, 0 down); PMID 23142384
- JPH2 (junctophilin 2): ExTRI2; PMID 33785600
- KCNMB1 (potassium calcium-activated channel subfamily M regulatory beta subunit 1): ExTRI2 (2 up, 0 down); PMID 19801679
- KLF4 (KLF transcription factor 4): ExTRI2; PMID 28066139
- KLF8 (KLF transcription factor 8): ExTRI2; PMID 28066139
- LMOD1 (leiomodin 1): ExTRI2 (3 up, 0 down); PMID 22157009, 27861881
- LMOD2 (leiomodin 2): ExTRI2; PMID 22157009
- LPP (LIM domain containing preferred translocation partner in lipoma): ExTRI2 (2 up, 0 down); PMID 16397143, 17322171
- MCL1 (MCL1 apoptosis regulator, BCL2 family member): ExTRI2 (3 up, 0 down); PMID 29245928, 25157858
- MIR29A (microRNA 29a): ExTRI2; PMID 23825366
- MIR30A (microRNA 30a): ExTRI2 (2 up, 0 down); PMID 35136037
- MYH11 (myosin heavy chain 11): ExTRI2 (7 up, 0 down); PMID 28012646, 15256479, 16867989, 23860374, 24744906, 15231515, 29169155, 16614312
- MYH6 (myosin heavy chain 6): ExTRI2 (3 up, 0 down); PMID 21897873, 23144723
- MYL2 (myosin light chain 2): ExTRI2 (3 up, 0 down); PMID 14676212, 24744906
- MYLK (myosin light chain kinase): ExTRI2, GOA, NTNU Curated, Pavlidis2021 (14 up, 1 down); PMID 24252873, 16260603, 16407417, 15657056, 15550397
- MYLK3 (myosin light chain kinase 3): ExTRI2 (2 up, 0 down); PMID 26703474
- MYOD1 (myogenic differentiation 1): ExTRI2; PMID 22279050
- NKX2-5 (NK2 homeobox 5): ExTRI2; PMID 21402709
- NPPA (natriuretic peptide A): ExTRI2 (8 up, 0 down); PMID 21385583, 25100730, 26047103, 21897873, 16141410, 14676212, 16782067, 25485719
- PALLD (palladin, cytoskeletal associated protein): ExTRI2; PMID 17322171
- PTK2 (protein tyrosine kinase 2): ExTRI2; PMID 15231515
- RHOA (ras homolog family member A): ExTRI2; PMID 29035375
- SCN9A (sodium voltage-gated channel alpha subunit 9): ExTRI2; PMID 24744906
- SERPINB5 (serpin family B member 5): ExTRI2 (3 up, 0 down); PMID 24607789
- SGCA (sarcoglycan alpha): Pavlidis2021; PMID 25091331
- SMTN (smoothelin): ExTRI2; PMID 29169155
- SREBF2 (sterol regulatory element binding transcription factor 2): ExTRI2; PMID 19098903
- SRF (serum response factor): ExTRI2 (13 up, 0 down); PMID 29035375, 21506120, 18852265, 17021041, 31255599, 20338973, 24374035, 19776005 and 5 more
- TAGLN (transgelin): ExTRI2, Pavlidis2021 (26 up, 3 down); PMID 20093628, 20511232, 28012646, 12640126, 22362485, 17030628, 23860374, 22896586 and 18 more
- TGFB1I1 (transforming growth factor beta 1 induced transcript 1): ExTRI2 (2 up, 0 down); PMID 21984848
- TNNT2 (troponin T2, cardiac type): ExTRI2 (2 up, 0 down); PMID 36610028, 23144723
- TSPAN18 (tetraspanin 18): ExTRI2; PMID 28258189
- TSPAN2 (tetraspanin 2): ExTRI2; PMID 28258189
- VCL (vinculin): ExTRI2; PMID 35913515
- VEGFA (vascular endothelial growth factor A): ExTRI2; PMID 26100622
- WIPF1 (WAS/WASL interacting protein family member 1): ExTRI2; PMID 38026208

Repressed targets (32):
- ACTR5 (actin related protein 5): ExTRI2; PMID 36610028
- APAF1 (apoptotic peptidase activating factor 1): ExTRI2; PMID 29245928
- BAX (BCL2 associated X, apoptosis regulator): ExTRI2; PMID 29245928
- BNIP3L (BCL2 interacting protein 3 like): ExTRI2; PMID 29511336
- CASP3 (caspase 3): ExTRI2 (0 up, 2 down); PMID 29245928, 25157858
- CASP9 (caspase 9): ExTRI2; PMID 29245928
- CCL2 (C-C motif chemokine ligand 2): ExTRI2; PMID 34671275
- COL2A1 (collagen type II alpha 1 chain): ExTRI2; PMID 22580282
- CXCL8 (C-X-C motif chemokine ligand 8): ExTRI2; PMID 34671275
- E2F1 (E2F transcription factor 1): ExTRI2; PMID 27156566
- EDNRB (endothelin receptor type B): ExTRI2; PMID 30332284
- ESR1 (estrogen receptor 1): ExTRI2; PMID 27156566
- FSD1 (fibronectin type III and SPRY domain containing 1): ExTRI2; PMID 25152367
- GJA1 (gap junction protein alpha 1): ExTRI2 (0 up, 4 down); PMID 23359472, 28342807
- IL1B (interleukin 1 beta): ExTRI2; PMID 34671275
- IL6 (interleukin 6): ExTRI2; PMID 34671275
- KCNA5 (potassium voltage-gated channel subfamily A member 5): ExTRI2 (1 up, 1 down); PMID 31597447
- KCNJ12 (potassium inwardly rectifying channel subfamily J member 12): ExTRI2; PMID 24744906
- KCNN4 (potassium calcium-activated channel subfamily N member 4): ExTRI2; PMID 24744906
- LRP1 (LDL receptor related protein 1): ExTRI2; PMID 19098903
- MBNL1 (muscleblind like splicing regulator 1): ExTRI2 (1 up, 1 down); PMID 33295096, 35913515
- MIR206 (microRNA 206): ExTRI2 (3 up, 1 down); PMID 28342807
- MYOG (myogenin): ExTRI2 (0 up, 2 down); PMID 17940050
- NFE2L2 (NFE2 like bZIP transcription factor 2): ExTRI2; PMID 29745556
- PCNA (proliferating cell nuclear antigen): ExTRI2; PMID 38014633, 27156566
- PDGFRB (platelet derived growth factor receptor beta): ExTRI2; PMID 23825366
- SNAI1 (snail family transcriptional repressor 1): ExTRI2 (2 up, 1 down); PMID 32029901, 24920580
- SOX9 (SRY-box transcription factor 9): ExTRI2; PMID 23671695
- SPP1 (secreted phosphoprotein 1): ExTRI2; PMID 31255599
- TGFBR2 (transforming growth factor beta receptor 2): ExTRI2; PMID 33995678
- TNF (tumor necrosis factor): ExTRI2; PMID 18296632
- VCAN (versican): ExTRI2 (1 up, 2 down); PMID 20489207

Targets with no sign in the literature, given a positive sign by the database's default rules (19):
- PTEN (phosphatase and tensin homolog): ExTRI2; PMID 19597464
- ITGB1 (integrin subunit beta 1): ExTRI2; PMID 29603864
- CCNB1 (cyclin B1): ExTRI2; PMID 38014633
- AOC3 (amine oxidase copper containing 3): ExTRI2; PMID 33727640
- CSPG4 (chondroitin sulfate proteoglycan 4): ExTRI2; PMID 33727640
- BMP1 (bone morphogenetic protein 1): ExTRI2; PMID 29603864
- CDK1 (cyclin dependent kinase 1): ExTRI2; PMID 38014633
- MCAM (melanoma cell adhesion molecule): ExTRI2; PMID 33727640
- MYOCD (myocardin): NTNU Curated; PMID 17021041
- ACTB (actin beta): ExTRI2; PMID 29035375
- RBPMS (RNA binding protein, mRNA processing factor): ExTRI2; PMID 35913515
- MIR145 (microRNA 145): ExTRI2; PMID 19578358, 29127880, 19720868
- CALR (calreticulin): ExTRI2; PMID 16546685
- NEXN (nexilin F-actin binding protein): ExTRI2; PMID 30158653
- LOX (lysyl oxidase): ExTRI2; PMID 29603864
- MSRB3 (methionine sulfoxide reductase B3): ExTRI2; PMID 32039481
- TTN (titin): ExTRI2; PMID 36610028
- SYNM (synemin): ExTRI2; PMID 31461342
- EGR1 (early growth response 1): ExTRI2; PMID 19597464
